Organism: Homo sapiens

Regulation collected from pathway and interaction resources:
Binding partners, no direction known: APPBP2 [HPRD, SPIKE; PMID 16189514, 17145710]; MDFI [HPRD, SPIKE; PMID 16189514, 17145710]

Intercellular roles and location: intracellular, transmembrane

Target: MFSD3
Identifier: Q96ES6
Protein name: Solute carrier family 33 member 2